JMJD6 (Homo sapiens): relations recorded in Comparative Toxicogenomics Database
This database curates links between chemicals and genes. Its gene-to-gene pairs are inferred by rule, often only because both genes are linked to the same chemical, so the cited papers may not show a direct effect.

JMJD6 has its expression controlled by PIK3CA [PMID 20453058]; TP53 [PMID 19946333].
JMJD6 has its state changed by OGA.
JMJD6 is affected by 17beta-hydroxy-5alpha-androstan-3-one [PMID 29581250]; 2-palmitoylglycerol [PMID 37199045]; Arsenic [PMID 18414638, 25304211, 32525701]; CGP 52608 [PMID 28238834]; Delta(9)-tetrahydrocannabinol [PMID 29691375]; Lactic Acid [PMID 30851411]; Licochalcone B [PMID 33647349]; N(alpha)-methyl-L-tryptophan [PMID 31054353]; Zinc deficiency [PMID 18593933]; acrolein [PMID 32699268, 32845096]; acrylamide [PMID 28959563, 32763439]; alpha-pinene [PMID 32699268]; antimycin A [PMID 33512557]; aristolochic acid A [PMID 33212167]; benzo[a]pyrene diol epoxide I [PMID 19150397]; cadmium atom [PMID 21120746]; cobalt dichloride [PMID 19320972, 19376846, 24386269]; crocidolite asbestos [PMID 25351596]; crotonaldehyde [PMID 20471460]; cyclosporin A [PMID 20106945, 25562108]; deguelin [PMID 33512557]; doxorubicin [PMID 29803840]; enzyme inhibitor [PMID 23301498]; fenpyroximate [PMID 33512557]; formaldehyde [PMID 20655997, 23649840].
JMJD6 is affected by hexadecanoic acid [PMID 28073184]; ivermectin [PMID 32959892]; leflunomide [PMID 28988120]; methyl methanesulfonate [PMID 23649840]; methylmercury chloride [PMID 28001369]; ochratoxin A [PMID 22124623]; ozone [PMID 32699268, 32845096]; piroxicam [PMID 21858171]; pyrimidifen [PMID 33512557]; silicon dioxide [PMID 25351596]; sodium arsenite [PMID 34032870, 36586010]; tebufenpyrad [PMID 33512557]; tert-butyl hydroperoxide [PMID 15336504, 29432895]; thifluzamide [PMID 33512557]; valproic acid [PMID 17292431, 17963808, 23179753, 25979313, 29154799]; volatile organic compound [PMID 32699268].
JMJD6 is in a complex with RORA.